Organism: Homo sapiens
Assembly: Hetero 28-mer

Components:
PSMB11 (Proteasome subunit beta type-11, UniProt A5LHX3), 2 copies
PSMA7 (Proteasome subunit alpha type-7, UniProt O14818), 2 copies
PSMB1 (Proteasome subunit beta type-1, UniProt P20618), 2 copies
PSMA1 (Proteasome subunit alpha type-1, UniProt P25786), 2 copies
PSMA2 (Proteasome subunit alpha type-2, UniProt P25787), 2 copies
PSMA3 (Proteasome subunit alpha type-3, UniProt P25788), 2 copies
PSMA4 (Proteasome subunit alpha type-4, UniProt P25789), 2 copies
PSMB9 (Proteasome subunit beta type-9, UniProt P28065), 2 copies
PSMA5 (Proteasome subunit alpha type-5, UniProt P28066), 2 copies
PSMB4 (Proteasome subunit beta type-4, UniProt P28070), 2 copies
PSMB10 (Proteasome subunit beta type-10, UniProt P40306), 2 copies
PSMB3 (Proteasome subunit beta type-3, UniProt P49720), 2 copies
PSMB2 (Proteasome subunit beta type-2, UniProt P49721), 2 copies
PSMA6 (Proteasome subunit alpha type-6, UniProt P60900), 2 copies

Disease: Down syndrome [EFO:0001064]: Down syndrome is a chromosomal abnormality caused by the presence of a third (partial or total) copy of the chromosome 21 genetic material and that is characterized by variable intellectual disability, muscular hypotonia, and joint laxity, often associated with a characteristic facial dysmorphism and various anomalies such as cardiac, gastrointestinal, or endocrine defects. Decreased expression of beta-5t (PSMB11) in patients with Down syndrome, may contribute to elevated mortality due to increased susceptibility to various cancers and infections.
EC: 3.4.25.1
Evidence: biological system reconstruction evidence based on inference from background scientific knowledge used in manual assertion (ECO:0005547)
References: PMID 33019542, PMID 30104634, PMID 23569244, PMID 30650357, PMID 33815406

Complex: 20S thymoproteasome complex
Complex Portal accession: CPX-9004
Also called: Thymus-specific 20S Immunoproteasome; Inducible 20S Thymoproteasome

Multi-enzyme complex that functions as the primary degradation machinery for the selective turnover of surplus or damaged proteins within the cell. An immune-type proteasome expressed exclusively and constitutively expressed in the cortex of the thymus by cortical thymic epithelial cells (cTECs). The beta-5i (P28062) subunit is replaced by the cTEC-specific beta-5t (A5LHX3) subunit along with beta-1i (P28065) and beta-2i (P40306) subunits.. The thymoproteasome is essential for the optimal production and repertoire formation of CD8+ cells, and their homeostasis. Thymoproteasome-generated self-peptides associated with MHC class I molecules expressed by cTECs are thought to contribute to this positive selection of CD8+ cells. Specific to the thymoproteasome, the beta-5t subunit is a useful diagnostic marker in tracking disease progression of certain thymic epthelial tumours.

Properties: The constitutive 20S Proteasome is a four-ring cylindrical stack of two outer rings of 7-mer alpha subunits (alpha 1-7) which gate substrate entry and two inner rings of 7-mer beta subunits constituting catalytic activity. The 20S Thymoproteasome is a specialized core particle with three alternative catalytic immunoproteasome subunits beta-1i, beta-2i and beta-5t in lieu of beta-1i, beta-2i and beta-5i, respectively, thereby altering the cleavage preferences of the peptidase activity. Beta-1i exerts a branched-chain amino acid-preferring activity in contrast to the caspase-like activity preferred by beta-1, beta-5i exerts a significantly greater chymotrypsin-like activity than beta-5's small neutral amino acid-preferring activity, and while structurally homologous to beta-5 and beta-5i, the peptidase activity-type exerted by beta-5t is yet to be determined. Beta-5t substrate-binding pockets are mostly hydrophilic in contrast to the hydrophobic pockets which bind beta-5 and beta-5i, resulting in peptidase activity that produces a set of peptides associated with cell-surface MHC class I molecules. Entry to the 20S inner chamber is sealed by intertwining extended N-termini of the seven alpha subunits in the resting state, but binding to the 19S regulatory particle or a proteasome activator (PA28-alpha (Q06323) or PA28-beta (Q9UL46)) shifts the N-termini, opening the gate to substrate entry.

Gene Ontology: CD8-positive, alpha-beta T cell homeostasis (GO:0160165); proteasomal protein catabolic process (GO:0010498); CD8-positive, alpha-beta T cell differentiation (GO:0043374); threonine-type endopeptidase activity (GO:0004298); proteasome complex (GO:0000502); thymic T cell selection (GO:0045061)